Pathway figure: Fyn signaling pathway
Paper: Fyn Kinase: A Potential Therapeutic Target in Acute Kidney Injury. Md Jamal Uddin, et al. Biomol Ther (Seoul). 2020 May 1;28(3):213-221. PMC7216742, F3
Automatic matches of the figure's words to Homo sapiens gene names (unchecked): FYN, STAT3, ATG14, ULK1

Caption: Fyn signaling pathway. Activation of NOX, TLR, CD36, and TNFR may increase Fyn with or without ROS-mediated oxidative stress. Activated Fyn may i) suppress LKB1-AMPK and thus increases mTORC1-ER stress pathway and ii) activate STAT3 signaling which inhibits macroautophagy through suppression of VSP34, activates inflammation signaling, and mediates fibrosis. Additionally, Fyn also activates inflammation signaling (PKCδ>MAPK>NF-κB). All of these ultimately may contribute to kidney dysfunction. TNFR, tumor necrosis factor receptor.
